Pathway figure: Fructose promotes systemic chronic inflammation
Paper: Fructose metabolism and its roles in metabolic diseases, inflammatory diseases, and cancer. Zhenhong Li, et al. Mol Biomed. 2025 Dec;6(NA). PMC12185857, F3
Candidate Homo sapiens genes, from OCR of the figure and alias matching: TLR4, TNF, TXNIP, NLRP3, ICAM1

Caption: Fructose promotes systemic chronic inflammation. High fructose intake leads to a leaky gut, which in turn induces an inflammatory response. Abnormal gut microbiology reduces the secretion of short-chain fatty acids (SCFA) and promotes the release of lipopolysaccharides (LPS), which further activates the Toll-like receptor 4 (TLR4), thereby mediating various inflammatory effects. In the liver, fructose induces oxidative stress and endoplasmic reticulum (ER) stress in hepatocytes, ultimately triggering inflammation, in a variety of ways, including by promoting uric acid (UA) accumulation, while fructose also activates secretion of inflammatory factors by hepatic macrophages. In addition, fructose intake results in elevated levels of UA and advanced glycation end products (AGEs) in mouse hippocampi, which in turn induces hippocampal inflammation via the TLR4/NF-κB pathway. Fructose also activates resident microglia and secretes inflammatory factors by causing oxidative stress in the brain. At the same time, SCFA relieves the inflammatory response in the brain. Fructose in the kidney ultimately mediates inflammation through elevated microRNA-377 (miR-377) and reduced nitric oxide (NO) and ATP levels while recruiting monocytes or macrophages by inducing monocyte chemotactic protein 1(MCP-1)
